Apolipoprotein E (APOE) exhibits both proinflammatory and antiinflammatory properties
Apolipoprotein E in Asthmatic Inflammatory Response: Friend or Foe?. Shugang Qin, et al. Am J Respir Cell Mol Biol. 2020 Aug;63(2):141-143. PMC7397772, Figure 1

Apolipoprotein E (APOE) exhibits both proinflammatory and antiinflammatory properties. Proinflammatory: APOE is transported through receptor-mediated endocytosis to aggravate asthmatic conditions by facilitating NLRP3 inflammasome activation to release IL-1β by macrophages (). Meanwhile, APOE promotes the inflammatory response by activating the TLR4/TAK1/IκKβ/NF-κB/TPL2/JNK/CXCL5 pathway in small airway epithelial cells (SAECs) (). Antiinflammatory: APOE and Factor H interact synergistically in monocytes to reduce complement activation and subsequent inflammatory response in atherosclerotic lesions, leading to attenuated disease states (). CXCL5 = C-X-C motif chemokine ligand 5; HDL = high-density lipoprotein; IκKβ = IκB kinase β; JNK = c-Jun N-terminal kinase; LDLR = low-density lipoprotein receptor; NLRP3 = NOD-, LRR-, and pyrin domain-containing 3 NLRP3; TAK1 = transforming growth factor-β–activated kinase 1; TLR4 = Toll-like receptor 4; TPL2 = tumor progression locus 2.

Text mining of the figure suggests these Homo sapiens genes: APOE, LDLR, MYD88, NLRP3, CXCL5, IL1B, TLR4
